Nadolol
Homo sapiens, Comparative Toxicogenomics Database, MeSH D009248

Interactions in context:
- Nadolol inhibits the reaction [[CGP 12177 binds to ADRB1 protein] which results in increased abundance of Cyclic AMP] (PMID 15060759)
- [Nadolol binds to ADRB2 protein] which results in decreased abundance of Cyclic AMP (PMID 17925438)
- Nadolol inhibits the reaction [SLC22A1 protein results in increased uptake of 1-Methyl-4-phenylpyridinium] (PMID 21641380)

Effects on cell and tissue processes:
- Nadolol results in increased glomerular filtration, in Kidney Glomerulus (PMID 3480806)
- [Nadolol co-treated with Chlorthalidone] results in decreased regulation of blood pressure, in Blood Vessels (PMID 33998)
- Nadolol promotes the reaction [Enalapril results in decreased regulation of blood pressure], in Cardiovascular System (PMID 1637731)
- Nadolol results in decreased regulation of blood pressure, in Blood Vessels (PMID 2864051, 33998, 6125096)
- Nadolol results in decreased regulation of heart rate, in Heart (PMID 1563229, 17098669, 33998)
- Nadolol results in decreased regulation of heart rate, in Blood Vessels (PMID 2864051)
- [Nadolol co-treated with [Lidocaine co-treated with Epinephrine]] results in increased vasoconstriction, in Dental Pulp, Blood Vessels (PMID 10599182)
- Nadolol results in increased vasodilation, in Kidney, Blood Vessels (PMID 2864051)
